# PIK3CG, phosphatidylinositol-4,5-bisphosphate 3-kinase, catalytic subunit gamma (Homo sapiens)

Lipid-related gene in the LIPID MAPS Proteome Database (LMP000468). Gene ID 5294. UniProt P48736.

Synonyms: PI3CG; PI3K; PI3Kgamma; PIK3; p110gamma; p120-PI3K
Alternate names: phosphatidylinositol 4,5-bisphosphate 3-kinase catalytic subunit gamma isoform; PI3-kinase subunit gamma; ptdIns-3-kinase subunit gamma; 1-phosphatidylinositol 3-kinase; ptdIns-3-kinase subunit p110-gamma; serine/threonine protein kinase PIK3CG; phosphatidylinositol 3 kinase gamma, p110 gamma; phosphoinositide-3-kinase gamma catalytic subunit; phosphatidylinositol 3-kinase catalytic 110-kD gamma; phosphatidylinositol-4,5-bisphosphate 3-kinase 110 kDa catalytic subunit gamma; phosphatidylinositol-4,5-bisphosphate 3-kinase catalytic subunit gamma isoform
Map Location: 7q22.3
EC Number: 2.7.1.153
Summary: This gene encodes a protein that belongs to the pi3/pi4-kinase family of proteins. The gene product is an enzyme that phosphorylates phosphoinositides on the 3-hydroxyl group of the inositol ring. It is an important modulator of extracellular signals, including those elicited by E-cadherin-mediated cell-cell adhesion, which plays an important role in maintenance of the structural and functional integrity of epithelia. In addition to its role in promoting assembly of adherens junctions, the protein is thought to play a pivotal role in the regulation of cytotoxicity in NK cells. The gene is located in a commonly deleted segment of chromosome 7 previously identified in myeloid leukemias. Several transcript variants encoding the same protein have been found for this gene. [provided by RefSeq, Sep 2013]
Catalytic Activity: ATP + 1-phosphatidyl-1D-myo-inositol 4,5- bisphosphate = ADP + 1-phosphatidyl-1D-myo-inositol 3,4,5- trisphosphate.
Catalytic Activity: ATP + a protein = ADP + a phosphoprotein.
Enzyme Regulation: Activated by both the alpha and the beta-gamma G proteins following stimulation of G protein-coupled receptors (GPCRs). Activation by GPCRs is assisted by the regulatory subunits (PIK3R5 or PIK3R6) leading to the translocation from the cytosol to the plasma membrane and to kinase activation. Inhibited by AS-604850 and AS-605240. {ECO
Function: Phosphoinositide-3-kinase (PI3K) that phosphorylates PtdIns(4,5)P2 (Phosphatidylinositol 4,5-bisphosphate) to generate phosphatidylinositol 3,4,5-trisphosphate (PIP3). PIP3 plays a key role by recruiting PH domain-containing proteins to the membrane, including AKT1 and PDPK1, activating signaling cascades involved in cell growth, survival, proliferation, motility and morphology. Links G-protein coupled receptor activation to PIP3 production. Involved in immune, inflammatory and allergic responses. Modulates leukocyte chemotaxis to inflammatory sites and in response to chemoattractant agents. May control leukocyte polarization and migration by regulating the spatial accumulation of PIP3 and by regulating the organization of F-actin formation and integrin- based adhesion at the leading edge. Controls motility of dendritic cells. Together with PIK3CD is involved in natural killer (NK) cell development and migration towards the sites of inflammation. Participates in T-lymphocyte migration. Regulates T-lymphocyte proliferation and cytokine production. Together with PIK3CD participates in T-lymphocyte development. Required for B- lymphocyte development and signaling. Together with PIK3CD participates in neutrophil respiratory burst. Together with PIK3CD is involved in neutrophil chemotaxis and extravasation. Together with PIK3CB promotes platelet aggregation and thrombosis. Regulates alpha-IIb/beta-3 integrins (ITGA2B/ ITGB3) adhesive function in platelets downstream of P2Y12 through a lipid kinase activity-independent mechanism. May have also a lipid kinase activity-dependent function in platelet aggregation. Involved in endothelial progenitor cell migration. Negative regulator of cardiac contractility. Modulates cardiac contractility by anchoring protein kinase A (PKA) and PDE3B activation, reducing cAMP levels. Regulates cardiac contractility also by promoting beta-adrenergic receptor internalization by binding to ADRBK1 and by non-muscle tropomyosin phosphorylation. Also has serine/threonine protein kinase activity: both lipid and protein kinase activities are required for beta-adrenergic receptor endocytosis. May also have a scaffolding role in modulating cardiac contractility. Contributes to cardiac hypertrophy under pathological stress. Through simultaneous binding of PDE3B to RAPGEF3 and PIK3R6 is assembled in a signaling complex in which the PI3K gamma complex is activated by RAPGEF3 and which is involved in angiogenesis. {ECO
Pathway: Phospholipid metabolism; phosphatidylinositol phosphate biosynthesis.
Similarity: Belongs to the PI3/PI4-kinase family. {ECO
Similarity: Contains 1 C2 PI3K-type domain. {ECO
Similarity: Contains 1 PI3K-ABD domain. {ECO
Similarity: Contains 1 PI3K/PI4K domain. {ECO
Similarity: Contains 1 PI3K-RBD domain. {ECO
Similarity: Contains 1 PIK helical domain. {ECO
Subcellular Location: Cytoplasm . Cell membrane .
Subunit: Heterodimer of a catalytic subunit PIK3CG and a PIK3R5 or PIK3R6 regulatory subunit. Interacts with ADRBK1 through the PIK helical domain. Interaction with ADRBK1 is required for targeting to agonist-occupied receptor. Interacts with PDE3B (By similarity). Interacts with TPM2. Interacts with EPHA8; regulates integrin-mediated cell adhesion to substrate. Interacts with HRAS; the interaction is required for membrane recruitment and beta- gamma G protein dimer-dependent activation of the PI3K gamma complex PIK3CG
Tissue Specificity: Pancreas, skeletal muscle, liver and heart.
KEGG pathways: AMPK signaling pathway; cAMP signaling pathway; cGMP-PKG signaling pathway; Signaling pathways regulating pluripotency of stem cells
GO function: 1-phosphatidylinositol-3-kinase activity (IBA); 1-phosphatidylinositol-4-phosphate 3-kinase activity (IBA); ATP binding (IEA); ephrin receptor binding (IPI); phosphatidylinositol 3-kinase activity (TAS); phosphatidylinositol-4,5-bisphosphate 3-kinase activity (IBA); protein kinase activity (TAS); protein serine/threonine kinase activity (IEA)
GO process: adaptive immune response (TAS); angiogenesis (IEA); blood coagulation (TAS); cytokine production (TAS); dendritic cell chemotaxis (TAS); endocytosis (IEA); G-protein coupled receptor signaling pathway (IDA); hepatocyte apoptotic process (IEA); inflammatory response (TAS); innate immune response (TAS); mast cell degranulation (TAS); natural killer cell chemotaxis (TAS); negative regulation of cardiac muscle contraction (TAS); negative regulation of fibroblast apoptotic process (IEA); negative regulation of triglyceride catabolic process (IEA); neutrophil chemotaxis (TAS); neutrophil extravasation (TAS); phosphatidylinositol 3-kinase signaling (IDA); phosphatidylinositol biosynthetic process (TAS); phospholipid metabolic process (TAS); platelet activation (TAS); platelet aggregation (TAS); positive regulation of acute inflammatory response (IEA); positive regulation of cytosolic calcium ion concentration (IEA); positive regulation of MAP kinase activity (IDA); positive regulation of protein kinase B signaling (IDA); regulation of cell adhesion mediated by integrin (TAS); respiratory burst involved in defense response (TAS); secretory granule localization (IEA); small molecule metabolic process (TAS); T cell activation (TAS); T cell chemotaxis (TAS); T cell proliferation (TAS)
GO component: cytoplasm (IDA); cytosol (TAS); mast cell granule (TAS); membrane (IDA); phosphatidylinositol 3-kinase complex, class IB (IDA); plasma membrane (IBA)
Domains: Armadillo-type fold; C2 domain; Phosphatidylinositol 3-/4-kinase, catalytic domain; Phosphatidylinositol 3-kinase Ras-binding (PI3K RBD) domain; Phosphatidylinositol 3-kinase adaptor-binding (PI3K ABD) domain; Phosphatidylinositol 3-kinase, C2 domain; Phosphatidylinositol 3/4-kinase, conserved site; Phosphatidylinositol Kinase; Phosphoinositide 3-kinase, accessory (PIK) domain; Protein kinase-like domain; Ubiquitin-related domain